Pathway: AMP biosynthesis via de novo pathway
Organism: Lactobacillus acidophilus (strain ATCC 700396 / NCK56 / N2 / NCFM)

Class: Purine metabolism

Sub-pathway: AMP from IMP
Step 1 of 2: Adenylosuccinate synthetase, gene purA (LBA1892), UniProt Q5FHY4, EC 6.3.4.4
  IMP + L-aspartate + GTP = N(6)-(1,2-dicarboxyethyl)-AMP + GDP + phosphate + 2 H(+) [RHEA:15753]
  Cofactors: Mg(2+)
  Location: Cytoplasm
  Evidence for the pathway: by sequence model
